LATS2 (large tumor suppressor kinase 2)
Homo sapiens, PhosphoSitePlus regulatory sites

Protein type: EC 2.7.11.1; KINASE; Kinase, protein; Nuclear receptor co-regulator; Protein kinase, AGC; Protein kinase, Ser/Thr (non-receptor); Tumor suppressor
UniProt: Q9NRM7

Modified sites with a known effect (8):
- S83 phosphorylation: ALREIRYsLLPFANE | function: intracellular localization | process: cell cycle regulation | PMID 15147269; 21788394
- T168 O-GlcNAc: GLMPTPVtRRPSFEG | function: phosphorylation | process: carcinogenesis, induced; cell growth, induced | note: inhibits phosphorylation at LATS2-S872 and T1041 | PMID 32513743
- S380 phosphorylation: ATLARRDsLQKPGLE | function: intracellular localization | note: chromosome segregation and cytokinesis ; translocation from the centrosome to the chromosome and spindle during mitosis | PMID 21822051
- S408 phosphorylation: PVPSRTNsFNSHQPR | function: activity, induced | process: cell cycle regulation; apoptosis, inhibited; signaling pathway regulation | note: Hippo pathway; in SAS cell line | PMID 21118956; 30800215
- T436 O-GlcNAc: PNTVTAVtAAHILHP | function: molecular association, regulation; enzymatic activity, inhibited; phosphorylation | process: carcinogenesis, induced; cell growth, induced; signaling pathway regulation | protein binding: MOB1B (disrupted) | note: inhibits phosphorylation at LATS2-S872 and T1041; disrupts the hippo-pathway | PMID 32513743
- S835 phosphorylation: GSHVRQDsMEPSDLW | domain Pkinase | function: activity, induced; phosphorylation; enzymatic activity, induced | process: apoptosis, induced; signaling pathway regulation | note: Hippo pathway; Chk1-dependent trans-autophosphorylation in SAS cell line; in SAS cell line; enhances p21Cip1 phosphoylation | PMID 23886938; 30800215
- S872 phosphorylation: HQRCLAHsLVGTPNY | domain Pkinase | process: cell growth, induced; transcription, inhibited | PMID 29934311
- T1041 phosphorylation: EHAFYEFtFRRFFDD | domain Pkinase_C | function: activity, induced; phosphorylation; enzymatic activity, induced | process: carcinogenesis, inhibited; cell growth, inhibited; signaling pathway regulation | note: induces PRPS1 phosphorylation;  Hippo pathway; in SAS cell line | PMID 24362629; 30800215; 34465890
